MNXR137355: Enoyl reductase TSC13

Reaction: hexadecanoyl-CoA + NADP(+) = trans-2-C16-CoA + NADPH
Not balanced or not checked.
Compounds:
- hexadecanoyl-CoA (MNXM1106160; chebi:57379), C37H62N7O17P3S, charge -4, SMILES CCCCCCCCCCCCCCCC(=O)SCCNC(=O)CCNC(=O)[C@H](O)C(C)(C)COP(=O)([O-])OP(=O)([O-])OC[C@H]1O[C@@H](N2C=NC3=C2N=CN=C3N)[C@H](O)[C@@H]1OP(=O)([O-])[O-]
- NADP(+) (MNXM5; chebi:58349), C21H25N7O17P3, charge -3, SMILES NC(=O)C1=CC=C[N+]([C@@H]2O[C@H](COP(=O)([O-])OP(=O)([O-])OC[C@H]3O[C@@H](N4C=NC5=C4N=CN=C5N)[C@H](OP(=O)([O-])[O-])[C@@H]3O)[C@@H](O)[C@H]2O)=C1
- trans-2-C16-CoA (MNXM5956; seedM:cpd16834)
- NADPH (MNXM738702; chebi:57783), C21H26N7O17P3, charge -4, SMILES NC(=O)C1=CN([C@@H]2O[C@H](COP(=O)([O-])OP(=O)([O-])OC[C@H]3O[C@@H](N4C=NC5=C4N=CN=C5N)[C@H](OP(=O)([O-])[O-])[C@@H]3O)[C@@H](O)[C@H]2O)C=CC1

The same reaction in each source database:
- ModelSEED rxn13100 (Enoyl reductase TSC13; TSC13_2): NADPH + H+ + trans-2-C16-CoA = NADP + Palmitoyl-CoA
